One subsystem of OptFlux repository model iCAC490, a genome-scale metabolic model of Clostridium acetobutylicum ATCC 824: 1 reaction and 1 gene.

reaction | equation | compartment | EC | gene rule | PMID
Cyanoglycoside glucohydrolase | H2O + Cyanoglycoside ⇌ D-Glucose + Cyanohydrin | cytoplasm | 3.2.1.21 | Unassigned | -

Subsystem: cyanoamino acid metabolism